Embryonic heart tube left/right pattern formation enabled by cfap298 Drer
GO-CAM causal activity model. Organism: Danio rerio.

Activities:
1. activity of cfap298 [mutant phenotype: PMID 40955177]
   is causally upstream of or within embryonic heart tube left/right pattern formation [mutant phenotype: PMID 40955177]

Gene products: cfap298